Possible Homo sapiens genes, matched automatically to the figure's text: CNR1, GNAO1, GNAI1, GNAI2, GNAI3, GNAT1, GNAT2, GNAT3, GNAZ, TRPV1, NACA2, BLOC1S4, GJB2, KLKB1, EIF2AK3

Caption: The role of CB1 on TRPV1 signaling pathway in mice fibromyalgia model. Abbreviations: EA = electroacupuncture; TRPV1 = transient receptor potential V1; CB1 = cannabinoid receptor 1; pPKA = protein kinase A; pPI3K = phosphorylated phosphoinositide 3−kinase; pPKC = protein kinase C; pAkt = phosphorylated Akt; pmTOR = phosphorylated mammalian target of rapamycin; pERK = phosphorylated extracellular signal−regulated kinase; pNF-kB = phosphorylated nuclear factor kappa−light−chain−enhancer of activated B cells
Paper: Accurate Chemogenetics Determines Electroacupuncture Analgesia Through Increased CB1 to Suppress the TRPV1 Pathway in a Mouse Model of Fibromyalgia. Huan-Chin Lin, et al. Life (Basel). 2025 May;15(5). PMC12112960, F9
Pathway figure: CB1 on TRPV1 signaling pathway in mice fibromyalgia model
